Complex: GTPase HRAS - Son of sevenless homolog 1 complex
Organism: Homo sapiens
Complex Portal accession: CPX-395
Also called: RASH-SOS1 complex
Assembly: Heterotrimer

A RAS GTPase complex responsible for intracellular transduction of signals received through cell-surface receptor tyrosine kinases. Activated HRAS.GTP promotes cell growth and survival. HRAS and SOS1 allosterically activate each other: binding of inactive HRAS.GDP to SOS1 stimulates SOS1 nucleotide exchange activity which in turn leads to HRAS binding GTP in place of GDP.

Properties: Binding of nucleotide-free HRAS occurs at the catalytic domain of SOS1. A second binding site located in a large cleft between the REM domain and the surface of the cdc25 domain is HRAS.GTP specific. Buried molecular surfaces of these two interactions are 3600 A^2 for the first site and ~3000 A^2 for the second.

Gene Ontology: GTPase activity (GO:0003924); guanyl-nucleotide exchange factor activity (GO:0005085); Ras protein signal transduction (GO:0007265); regulation of cell proliferation (GO:0042127); regulation of transcription from RNA polymerase II promoter (GO:0006357); GTPase complex (GO:1905360)

Components:
GTP (CHEBI:15996), 1 copy
HRAS (GTPase HRas, UniProt P01112), 2 copies
SOS1 (Son of sevenless homolog 1, UniProt Q07889), 1 copy

EC: 3.6.5.2
PDB structures: 4urz, 4ury, 4us2, 4us1, 4us0, 1bkd, 1nvu, 1nvv, 1nvw, 1nvx, 1xd2, 4nyi, 4nyj, 4nym, 4uru, 4urv, 4urw, 4urx
Evidence: physical interaction evidence used in manual assertion (ECO:0000353); intact:EBI-1035861
References: PMID 9690470, PMID 15507210, PMID 24550516, PMID 25695162, PMID 12628188